# adenosine-tetraphosphatase
EC 3.6.1.14
Class: Hydrolases > Acting on acid anhydrides > In phosphorus-containing anhydrides
Systematic name: adenosine-tetraphosphate phosphohydrolase

[Reaction]
  adenosine 5'-tetraphosphate + H2O = ATP + phosphate

[Reactions in KEGG]
  Inosine 5'-tetraphosphate + H2O <=> ITP + Orthophosphate (R00723)
  Adenosine tetraphosphate + H2O <=> ATP + Orthophosphate (R00128)

[Substrates]
  adenosine 5'-tetraphosphate; H2O

[Products]
  ATP; phosphate

[Pathways]
  Purine metabolism (map00230)
  Metabolic pathways (map01100)

[Comment]
  Also acts on inosine tetraphosphate and tripolyphosphate but shows little or no activity with other nucleotides or polyphosphates.

[History]
  EC 3.6.1.14 created 1972

[References]
  Small GD and Cooper C. Purification and properties of nucleoside tetraphosphate hydrolase from rabbit muscle. Biochemistry 5:14-26 (1966) PMID:4287215
